Target family: Glycoprotein hormone receptors
Class: G protein-coupled receptor

Members:
1. FSH receptor: FSHR (follicle stimulating hormone receptor)
2. LH receptor: LHCGR (luteinizing hormone/choriogonadotropin receptor)
3. TSH receptor: TSHR (thyroid stimulating hormone receptor)